Data on one enzyme class from the literature (BRENDA)
Reaction: 3-chloro-L-alanine + thioglycolate = S-carboxymethyl-L-cysteine + chloride
Natural substrates and products in Escherichia coli: constitutive enzyme [Kumagai 1989]
Substrates and products in Escherichia coli: 3-chloro-L-alanine + 1-thioglycerol -> S-2,3-dihydroxypropyl-L-cysteine + Cl- (93% of activity compared to thioglycolate) [Kumagai 1989]; 3-chloro-L-alanine + 2-mercaptoethanol -> S-2-hydroxyethyl-L-cysteine + Cl- (242% of activity compared to thioglycolate) [Kumagai 1989]; 3-chloro-L-alanine + benzylmercaptan -> S-benzyl-L-cysteine + Cl- (35% of activity compared to thioglycolate) [Kumagai 1989]; 3-chloro-L-alanine + ethylmercaptan -> S-ethyl-L-cysteine + Cl- (55% of activity compared to thioglycolate) [Kumagai 1989]; 3-chloro-L-alanine + methylmercaptan -> S-methyl-L-cysteine + Cl- (65% of activity compared to thioglycolate) [Kumagai 1989]; 3-chloro-L-alanine + n-propylmercaptan -> S-propyl-L-cysteine + Cl- (4% of activity compared to thioglycolate) [Kumagai 1989]; 3-chloro-L-alanine + phenylmercaptan -> S-phenyl-L-cysteine + Cl- (207% of activity compared to thioglycolate) [Kumagai 1989]; 3-chloro-L-alanine + thioglycolate -> S-carboxymethyl-L-cysteine + Cl- (beta-replacement reaction) [Kumagai 1989]; not: L-cysteine, L-serine, L-threonine, L-cystine, 3-chloro-D-alanine, DL-homocysteine, L-methionine, L-homoserine, sodium hydrosulfide, isopropylmercaptan, 2-mercaptopropionic acid, 3-mercaptopropionic acid, enzyme catalyzes the alpha,beta-elimination reaction of 3-chloro-L-alanine, L-serine and L-cystathionine at a very low rate [Kumagai 1989]
Cofactors in Escherichia coli: pyridoxal 5'-phosphate (as cofactor, a pyridoxal phosphate protein) [Kumagai 1989]
Inhibitors (-) in Escherichia coli: not inhibited by the substrate 3-chloro-L-alanine [Kumagai 1989]
KM in Escherichia coli: 15.4 mM for thioglycolate (pH 7.8, 37°C) [Kumagai 1989]; 40 mM for 3-chloro-L-alanine (pH 7.8, 37°C) [Kumagai 1989]
Subunits in Escherichia coli: homodimer (2 * 37000, SDS-PAGE) [Kumagai 1989]; homodimer (2 * 42000, HPLC gel filtration in presence of SDS) [Kumagai 1989]
Molecular weight in Escherichia coli: 37000 Da (2 * 37000, SDS-PAGE) [Kumagai 1989]; 42000 Da (2 * 42000, HPLC gel filtration in presence of SDS) [Kumagai 1989]; 84000 Da (HPLC gel filtration) [Kumagai 1989]
pH optimum in Escherichia coli: 7.8 (assay at) [Kumagai 1989]; 9-10.5 (broad, S-carboxymethyl-L-cysteine synthesis) [Kumagai 1989]
Temperature optimum in Escherichia coli: 37 °C (assay at) [Kumagai 1989]; 50 °C (S-carboxymethyl-L-cysteine synthesis) [Kumagai 1989]
pH stability in Escherichia coli: 6.5-7.5 (stable pH-range, S-carboxymethyl-L-cysteine synthesis) [Kumagai 1989]
Thermal stability in Escherichia coli: 60 °C (10 min, stable up to, S-carboxymethyl-L-cysteine synthesis) [Kumagai 1989]
Storage in Escherichia coli: long-term storage of enzyme as ammonium sulfate precipitate decreases activity, reactivation by dialysis against 0.1 M potassium phosphate buffer, pH 7.8, containing 10 mM 2-mercaptoethanol, 0.02 mM pyridoxal phosphate, 4 mM EDTA [Kumagai 1989]
Crystal structure in Escherichia coli: fine yellow needles [Kumagai 1989]
Purification in Escherichia coli: 190fold [Kumagai 1989]
Natural substrates and products in Escherichia coli W 3110: constitutive enzyme [Kumagai 1989]
Substrates and products in Escherichia coli W 3110: 3-chloro-L-alanine + ethylmercaptan -> S-ethyl-L-cysteine + Cl- (55% of activity compared to thioglycolate) [Kumagai 1989]; 3-chloro-L-alanine + methylmercaptan -> S-methyl-L-cysteine + Cl- (65% of activity compared to thioglycolate) [Kumagai 1989]; 3-chloro-L-alanine + thioglycolate -> S-carboxymethyl-L-cysteine + Cl- (beta-replacement reaction) [Kumagai 1989]; not: L-cysteine, L-serine, L-threonine, L-cystine, 3-chloro-D-alanine, DL-homocysteine, L-methionine, L-homoserine, sodium hydrosulfide, isopropylmercaptan, 2-mercaptopropionic acid, 3-mercaptopropionic acid, enzyme catalyzes the alpha,beta-elimination reaction of 3-chloro-L-alanine, L-serine and L-cystathionine at a very low rate [Kumagai 1989]

Enzyme: EC 4.5.1.5: S-carboxymethylcysteine synthase.
Class: Lyases > Carbon-halide lyases > Carbon-halide lyases (only sub-subclass identified to date)
Synonyms: S-carboxymethyl-L-cysteine synthase, SC-Cys synthase, synthase, S-carboxymethylcysteine
Protein in Escherichia coli: studied in [Kumagai 1989]
Protein in Escherichia coli W 3110: studied in [Kumagai 1989]

References:
[Kumagai 1989] Kumagai, H.; Suzuki, H.; Shigematsu, H.; Tochikura, T. S-Carboxymethylcysteine synthase from Escherichia coli (1989), Agric. Biol. Chem., 53, 2481-2487.